Organism: Rattus norvegicus
Source: CORUM 5.0

Subunits:
1. Kcnk3
2. Kcnk9

Complex: Kcnk3-Kcnk9 complex